Heme O biosynthesis in Pseudomonas putida (strain GB-1)

Class: Porphyrin-containing compound metabolism

Sub-pathway: heme O from protoheme
Step 1 of 1: Protoheme IX farnesyltransferase 1, gene cyoE1 (PputGB1_0125), UniProt B0KFZ0, EC 2.5.1.141
  heme b + (2E,6E)-farnesyl diphosphate + H2O = Fe(II)-heme o + diphosphate [RHEA:28070]
  Location: Cell inner membrane; Multi-pass membrane protein
  Function: Converts heme B (protoheme IX) to heme O by substitution of the vinyl group on carbon 2 of heme B porphyrin ring with a hydroxyethyl farnesyl side group.
  Evidence for the pathway: by sequence model
Step 1 of 1: Protoheme IX farnesyltransferase 2, gene cyoE2 (PputGB1_0853), UniProt B0KPE4, EC 2.5.1.141
  heme b + (2E,6E)-farnesyl diphosphate + H2O = Fe(II)-heme o + diphosphate [RHEA:28070]
  Location: Cell inner membrane; Multi-pass membrane protein
  Function: Converts heme B (protoheme IX) to heme O by substitution of the vinyl group on carbon 2 of heme B porphyrin ring with a hydroxyethyl farnesyl side group.
  Evidence for the pathway: by sequence model
